A compound

Properties:
  Formula: C38H40N2O7
  Exact mass: 636.2836
  Mol weight: 636.73

Classification:
  Phytochemical compounds > Alkaloids > Alkaloids derived from tyrosine > Isoquinoline alkaloids

This compound is Thalsimine.
KEGG compound C09661

Cross-references:
  CAS: 5525-36-0
  PubChem: 11851
  KNApSAcK: C00001923
  NIKKAJI: J2.771.075A
